Pathway figure: Prenatal S-Adenosine Methionine (SAMe) Induces Changes in Gene Expression in the Brain of Newborn Mice That Are Prevented by Co-Administration of Valproic Acid (VPA)
Paper: PMC7215397
Automatic matches of the figure's words to Homo sapiens gene names (unchecked): KDR, PXN, GRB2, VCL
